Equation: 4-methylphenol + 4 oxidized [azurin] + H2O = 4 reduced [azurin] + 4-hydroxybenzaldehyde + 4 H(+)
Participants:
- 4-methylphenol [p-cresol]: CHEBI:17847; formula C7H8O, charge 0; SMILES Cc1ccc(O)cc1
- H2O [water]: CHEBI:15377; formula H2O, charge 0; SMILES O
- 4 x oxidized [azurin]: GENERIC:11034; reactive part Cu(2+) (CHEBI:29036)
- 4 x reduced [azurin]: GENERIC:11035; reactive part Cu(+) (CHEBI:49552)
- 4 x H(+) [hydron]: CHEBI:15378; formula H, charge 1; SMILES [H+]
- 4-hydroxybenzaldehyde: CHEBI:17597; formula C7H6O2, charge 0; SMILES O=Cc1ccc(O)cc1
Reaction SMILES (left to right): CC1=CC=C(O)C=C1.[Cu+2].[Cu+2].[Cu+2].[Cu+2].[H]O[H]>>[Cu+].[Cu+].[Cu+].[Cu+].[H]C(=O)C1=CC=C(O)C=C1.[H+].[H+].[H+].[H+]
Status: approved, chemically balanced.

Enzymes curated in Swiss-Prot (1 proteins, 1 organisms):
- Pseudomonas putida (Arthrobacter siderocapsulatus): pchF (P09788; experimental; PMID:3790500)

Literature: PMID:588247, PMID:2722739, PMID:3920077, PMID:7391034, PMID:17449613, PMID:10623531, PMID:1697166, PMID:18658262

Enzyme classification: EC 1.17.9.1, 4-methylphenol dehydrogenase (hydroxylating)
Gene Ontology function: GO:0018695 4-cresol dehydrogenase (hydroxylating) activity
Cross-references: MetaCyc 1.17.99.1-RXN; KEGG R07223
Comment: Multi-step reaction: RHEA:56976 and RHEA:56980
Rhea entry RHEA:15141.
